Cell interactions in pancreatic cancer microenvironment
Organism: Homo sapiens. WikiPathways WP5284.
Classified as: CD8-positive, alpha-beta T cell; pancreatic cancer; myeloid suppressor cell; CD4-positive, alpha-beta T cell; macrophage; pancreatic cancer pathway; pancreatic stellate cell; dendritic cell; regulatory T cell

The molecular interactions of different cells in the pancreatic cancer tumor microenvironment (TME). Pancreatic cancer cells have developed various ways of evading and manipulating the immune system, and the TME plays an essential role in this. Various molecular interactions are involved in the interactions between cells in the TME.

Interactions (the order is not curated; it follows the arrows of the diagram):
1. cell leads to CXCL10
2. CXCL10 binds CXCR3
3. HLA-DRB1:HLA-DRA complex binds LAG3
4. HLA-DRB1:HLA-DRA complex binds TRA:TRB complex
5. cell leads to CXCL12
6. CXCL12 binds CXCR4
7. CD86 binds CTLA4
8. FASLG binds FAS
9. cell leads to CSF1
10. cell leads to VEGFA
11. cell leads to BAG3
12. cell leads to CCL5
13. cell leads to CCL2
14. cell leads to CSF2
15. CSF1 binds CSF1R
16. VEGFA binds KDR (PMID 26710495)
17. BAG3 binds IFITM2 (PMID 26522614)
18. CCL5 binds CCR5
19. CCL2 binds CCR2
20. CSF2 binds CSF2RA (PMID 30660727)
21. cell leads to TGFB1
22. VEGFA binds NRP1 (PMID 27542226)
23. TGFB1 binds ITGB6
24. CD80 binds CTLA4
25. cell is converted to CCL5

Genes and proteins (29): CD86, CTLA4, CCR5, ITGB6, FASLG, CXCL12, CCR2, CSF2RA, CXCR3, FAS, TGFB1, IFITM2, BAG3, HLA-DRB1, LAG3, NRP1, CSF1, CXCL10, CSF1R, TRA, CCL5, HLA-DRA, CD80, CCL2, KDR, VEGFA, CXCR4, CSF2, TRB

Diagram labels: Pancreatic stellate cell; CD8+ T cell; CD4+ T cell; Dendritic cell; Tumor-associated macrophage (TAM); Regulatory T cell (Treg); Pancreatic cancer cell; Myeloid-derived suppressor cell (MDSC)
Notes on components:
- ITGB6: "avβ6" originally
Literature for components:
- LAG3: PMID 28258692
References:
- Fan JQ et al. (2020) Current advances and outlooks in immunotherapy for pancreatic ductal adenocarcinoma. Mol Cancer. PMID 32061257
- Rosati A et al. (2015) BAG3 promotes pancreatic ductal adenocarcinoma growth by activating stromal macrophages. Nat Commun. PMID 26522614
- Andrews LP et al. (2017) LAG3 (CD223) as a cancer immunotherapy target. Immunol Rev. PMID 28258692
- Balachandran VP et al. (2019) Broadening the Impact of Immunotherapy to Pancreatic Cancer: Challenges and Opportunities. Gastroenterology. PMID 30660727
- Matkar PN et al. (2016) Novel regulatory role of neuropilin-1 in endothelial-to-mesenchymal transition and fibrosis in pancreatic ductal adenocarcinoma. Oncotarget. PMID 27542226
- Costache MI et al. (2015) VEGF Expression in Pancreatic Cancer and Other Malignancies: A Review of the Literature. Rom J Intern Med. PMID 26710495